EC 2.7.4.13: (deoxy)nucleoside-phosphate kinase

Reaction catalysed:
- a 2'-deoxyribonucleoside 5'-phosphate + ATP = a 2'-deoxyribonucleoside 5'-diphosphate + ADP
Comments:
- dATP can substitute for ATP.
Class: Transferases (EC 2.-.-.-) > Transferring phosphorus-containing groups (EC 2.7.-.-) > Phosphotransferases with a phosphate group as acceptor (EC 2.7.4.-)
Rhea reactions: a 2'-deoxyribonucleoside 5'-phosphate + ATP = a 2'-deoxyribonucleoside 5'-diphosphate + ADP (RHEA:11216)

Swiss-Prot proteins (2 in 2 organisms):
- Acanthamoeba polyphaga mimivirus (APMV): MIMI_R512 (Q5UQ70)
- Escherichia phage T5 (Enterobacteria phage T5): dnk (Q6QGP4)
